Receptor: RXRG
Organism: Homo sapiens
Protein name: Retinoic acid receptor RXR-gamma

Ligands in cell-cell communication lists:
- 9-cis-Retinoic acid: listed by MEBOCOST, MetaLinksDB; metabolite nuclear receptor; metabolite activation; metabolite binding; score 973
- all-trans-Retinoic acid: listed by MEBOCOST, MetaLinksDB; metabolite nuclear receptor; metabolite activation; metabolite binding; score 911
- 13-cis-Retinoic acid: listed by MEBOCOST; metabolite nuclear receptor
- 17-Epiestriol: listed by MetaLinksDB; metabolite binding; score 393
- 17-Hydroxyprogesterone: listed by MetaLinksDB; metabolite binding; score 443
- 17a-Ethynylestradiol: listed by MetaLinksDB; metabolite binding; score 230
- 5b-Dihydrotestosterone: listed by MetaLinksDB; metabolite binding; score 212
- Acitretin: listed by MetaLinksDB; metabolite binding; score 800; metabolite activation
- Adapalene: listed by MetaLinksDB; metabolite binding; score 800; metabolite activation
- Aldosterone: listed by MetaLinksDB; metabolite binding; score 412
- Androstanedione: listed by MetaLinksDB; metabolite binding; score 290
- Androstenedione: listed by MetaLinksDB; metabolite binding; score 284
- Androstenol: listed by MetaLinksDB; metabolite binding; score 495; score 492
- Bexarotene: listed by MetaLinksDB; metabolite binding; score 959; metabolite activation
- Budesonide: listed by MetaLinksDB; metabolite binding; score 322
- CHGB (Secretogranin-1): listed by Qiao 2014
- Calcitriol: listed by MetaLinksDB; metabolite binding; score 518
- Cholic acid: listed by MetaLinksDB; metabolite binding; score 388
- Crustecdysone: listed by MetaLinksDB; metabolite binding; score 334
- Danazol: listed by MetaLinksDB; metabolite binding; score 347
- Desoximetasone: listed by MetaLinksDB; metabolite binding; score 389
- Dexamethasone: listed by MetaLinksDB; metabolite binding; score 300
- Dihydrotestosterone: listed by MetaLinksDB; metabolite binding; score 436
- Epitestosterone: listed by MetaLinksDB; metabolite binding; score 291
- Estradiol: listed by MetaLinksDB; metabolite binding; score 397
- Ethynodiol Diacetate: listed by MetaLinksDB; metabolite binding; score 351
- Flunisolide: listed by MetaLinksDB; metabolite binding; score 294
- Fluocinonide: listed by MetaLinksDB; metabolite binding; score 437
- Fluorometholone: listed by MetaLinksDB; metabolite binding; score 249
- Flurandrenolide: listed by MetaLinksDB; metabolite binding; score 346
- Fluticasone propionate: listed by MetaLinksDB; metabolite binding; score 385
- Isoursodeoxycholic acid: listed by MetaLinksDB; metabolite binding; score 393
- LRSAM1 (E3 ubiquitin-protein ligase LRSAM1): listed by Qiao 2014
- Liothyronine: listed by MetaLinksDB; metabolite binding; score 335
- Lithocholic acid: listed by MetaLinksDB; metabolite binding; score 561
- Methyltestosterone: listed by MetaLinksDB; metabolite binding; score 352
- Mifepristone: listed by MetaLinksDB; metabolite binding; score 509
- Nandrolone: listed by MetaLinksDB; metabolite binding; score 363
- Norethindrone: listed by MetaLinksDB; metabolite binding; score 446
- Oleic acid: listed by MetaLinksDB; metabolite binding; score 664
- PA(16:0/16:0): listed by MetaLinksDB; metabolite binding; score 620
- Prednisolone: listed by MetaLinksDB; metabolite binding; score 306
- Progesterone: listed by MetaLinksDB; metabolite binding; score 482
- Retinal: listed by MEBOCOST; metabolite nuclear receptor
- Spironolactone: listed by MetaLinksDB; metabolite binding; score 227
- Stanozolol: listed by MetaLinksDB; metabolite binding; score 301
- Testosterone: listed by MetaLinksDB; metabolite binding; score 415
- Testosterone Propionate: listed by MetaLinksDB; metabolite binding; score 310